MNXR112844: carbonyl reductase

Reaction: H(+) (MNXM1) + 4-(N-nitrosomethylamino)-1-(3-pyridyl)butan-1-one (MNXM5537) + NADPH (MNXM738702) = 4-(methylnitrosamino)-1-(3-pyridyl)-1-butanol (MNXM4356) + NADP(+) (MNXM5)
Mass and charge balanced.
EC numbers: 1.1.1.146 (11beta-hydroxysteroid dehydrogenase); 1.1.1.184 (carbonyl reductase (NADPH)); 1.3.1.20 (trans-1,2-dihydrobenzene-1,2-diol dehydrogenase)

The same reaction in each source database:
- KEGG R09420 (carbonyl reductase): 4-(N-Nitrosomethylamino)-1-(3-pyridyl)-1-butanone + NADPH + H+ <=> 4-(Methylnitrosamino)-1-(3-pyridyl)-1-butanol + NADP+
- ModelSEED rxn16257 (carbonyl reductase; R09420): NADPH + H+ + NNK (carcinogen) = NADP + 4-(Methylnitrosamino)-1-(3-pyridyl)-1-butanol
- VMH HMR_7059: h + Nicotinamide adenine dinucleotide phosphate - reduced + 4-(N-Nitrosomethylamino)-1-(3-Pyridyl)-1-Butanone => Nicotinamide adenine dinucleotide phosphate + 4-(Methylnitrosamino)-1-(3-Pyridyl)-1-Butanol
